RAB27A (Homo sapiens): relations recorded in Comparative Toxicogenomics Database
Gene-to-gene relations here were derived automatically, often by joining two papers through a shared chemical. They need not mean that one gene acts on the other.

RAB27A changes the state of MAPK1 [PMID 34291859]; MAPK3 [PMID 34291859]; PIK3R1 [PMID 34291859].
RAB27A controls expression of CDH1 [PMID 34291859]; VIM [PMID 34291859].
RAB27A has its expression controlled by NOG [PMID 27188386]; VIM [PMID 34291859].
RAB27A is affected by 17beta-hydroxy-5alpha-androstan-3-one [PMID 29581250]; 9-cis-retinoic acid [PMID 16449964]; Arsenic [PMID 25304211]; N(alpha)-methyl-L-tryptophan [PMID 31054353]; all-trans-retinoic acid [PMID 33167477]; benzo[a]pyrene [PMID 22228805, 26238291, 27901495]; bisphenol A [PMID 31601247, 31629898]; butanal [PMID 26079696]; cisplatin [PMID 27594783]; cobalt dichloride [PMID 19320972, 19376846]; copper(II) sulfate [PMID 19549813]; crocidolite asbestos [PMID 25351596]; cyclosporin A [PMID 20106945, 25562108, 27989131]; dorsomorphin [PMID 27188386]; entinostat [PMID 26272509, 27188386]; ethyl methanesulfonate [PMID 23649840]; fulvestrant [PMID 31601247]; isotretinoin [PMID 20436886]; ivermectin [PMID 32959892]; leflunomide [PMID 28988120]; methyl methanesulfonate [PMID 23649840]; methylmercury chloride [PMID 28001369]; nickel atom [PMID 24768652, 25583101]; paracetamol [PMID 21420995, 22230336]; perfluorooctanoic acid [PMID 36326898].
RAB27A is affected by phenol red [PMID 31629898]; potassium chromate [PMID 22714537]; silicon dioxide [PMID 25351596, 25895662]; sodium arsenite [PMID 24431212, 28595984, 29319823, 37682722]; sunitinib [PMID 31533062]; tert-butyl hydroperoxide [PMID 15336504]; testosterone enanthate [PMID 17440010]; valproic acid [PMID 15901671, 23179753, 24383497, 26272509, 27188386, 28001369].
RAB27A is in a complex with VIM.